# The L-Tyrosine-modified NanoChannel (TmNC) Family (TC 1.D.226)

Transporter Classification Database family. Class 1: Channels/Pores; subclass 1.D: Non-Ribosomally Synthesized Channels.

The L-Tyrosine-modified NanoChannel (TmNC) Family Chiral L-tyrosine-modified nanochannels (L-Tyr nanochannels) are based on polyethylene terephthalate films, which can enhance the chiral recognition of propranolol isomers (R-/S-PPL) for transmembrane transport (Yang et al. 2023). Conventional fluorescence spectroscopy, patch-clamp technology, laser scanning confocal microscopy, and picoammeter technology have been employed to evaluate the performance of nanochannels. The results showed that the L-Tyr nanochannel have better chiral selectivity for R-/S-PPL compared with the L-tryptophan (L-Trp) channel, and the chiral selectivity coefficient is improved by about 4.2-fold (Yang et al. 2023).